MNXR196680: RXN-12599.c

Reaction: ent-kaur-16-ene (MNXM1188) + O2 (MNXM735438) + NADPH (MNXM738702) = ent-kauran-17-oate (MNXM1365605) + NADP(+) (MNXM5) + H2O (WATER)
Not balanced or not checked.
Compounds:
- ent-kaur-16-ene (MNXM1188; chebi:15415), C20H32, charge 0, SMILES C=C1C[C@@]23CC[C@@H]4C(C)(C)CCC[C@@]4(C)[C@@H]2CC[C@@H]1C3
- O2 (MNXM735438; chebi:15379), O2, charge 0, SMILES O=O
- NADPH (MNXM738702; chebi:57783), C21H26N7O17P3, charge -4, SMILES NC(=O)C1=CN([C@@H]2O[C@H](COP(=O)([O-])OP(=O)([O-])OC[C@H]3O[C@@H](N4C=NC5=C4N=CN=C5N)[C@H](OP(=O)([O-])[O-])[C@@H]3O)[C@@H](O)[C@H]2O)C=CC1
- ent-kauran-17-oate (MNXM1365605; seedM:cpd23922), C20H31O2, charge -1, SMILES CC1(C)CCCC2(C)C1CCC13CC(CCC12)C(C(=O)[O-])C3
- NADP(+) (MNXM5; chebi:58349), C21H25N7O17P3, charge -3, SMILES NC(=O)C1=CC=C[N+]([C@@H]2O[C@H](COP(=O)([O-])OP(=O)([O-])OC[C@H]3O[C@@H](N4C=NC5=C4N=CN=C5N)[C@H](OP(=O)([O-])[O-])[C@@H]3O)[C@@H](O)[C@H]2O)=C1
- H2O (WATER; mnx:WATER), H2O, charge 0, SMILES [H]O[H]
EC numbers: 1.14.13.-

The same reaction in each source database:
- ModelSEED rxn23034 (RXN-12599.c): NADPH + O2 + H+ + ent-Kaurene = H2O + NADP + ent-kauran-17-oate
